# Plxnb3
Organism: Mus musculus
Protein name: Plexin-B3

Receptors in cell-cell communication lists:
- Sema5a (Semaphorin-5A): listed by Baccin 2020, NicheNet v1; most lists have ligand and receptor the other way round; predicted; membrane ligand; curators' verdict: correct; PMID 15218527
- Met (Hepatocyte growth factor receptor): listed by NicheNet v1; predicted
- Mst1r (Macrophage-stimulating protein receptor): listed by NicheNet v1; predicted